One subsystem of iCN718, a genome-scale metabolic model of Acinetobacter baumannii AYE: 1 reaction and 2 genes.

1. Methylmalonate-semialdehyde dehydrogenase (malonic semialdehyde), EC 1.2.1.18, 1.2.1.27
   CoA + Malonate semialdehyde + NAD+ => Acetyl-CoA + CO2 + NADH  (cytosol)
   Genes: ABAYE_RS06910 or ABAYE_RS18710

Genes: ABAYE_RS06910, ABAYE_RS18710

Subsystem: Inositol metabolism